EC 2.3.1.291: sphingoid base N-palmitoyltransferase

Reaction catalysed:
- a sphingoid base + hexadecanoyl-CoA = an N-hexadecanoyl-sphingoid base + CoA + H(+)
Other names: mammalian ceramide synthase 5
Comments:
- Mammals have six ceramide synthases that exhibit relatively strict specificity regarding the chain-length of their acyl-CoA substrates.
- Ceramide synthase 5 (CERS5) is specific for palmitoyl-CoA as the acyl donor.
- It can use multiple sphingoid bases including sphinganine, sphingosine, and phytosphingosine.
Class: Transferases (EC 2.-.-.-) > Acyltransferases (EC 2.3.-.-) > Transferring groups other than amino-acyl groups (EC 2.3.1.-)
Rhea reactions: a sphingoid base + hexadecanoyl-CoA = an N-hexadecanoyl-sphingoid base + CoA + H(+) (RHEA:61472)
Pathways recorded on its proteins:
- Lipid metabolism; sphingolipid metabolism (4)
- Sphingolipid metabolism (1)

Swiss-Prot proteins (5 in 3 organisms):
- Arabidopsis thaliana (Mouse-ear cress): LOH2 (Q9LJK3)
- Homo sapiens (Human): CERS5 (Q8N5B7), CERS6 (Q6ZMG9)
- Mus musculus (Mouse): Cers5 (Q9D6K9), Cers6 (Q8C172)
